Marburgvirus nucleoprotein
KEGG ortholog K25338
Symbol: NP

Pathways:
  Viral replication (map03240)
  Virion - Ebolavirus, Lyssavirus and Morbillivirus (map03265)

Functional classification:
  KEGG Orthology (KO) > Brite Hierarchies > Viral protein families > Viral proteins
  Viral proteins > -ssRNA viruses > Marburg marburgvirus

References:
  Sanchez A et al. Sequence analysis of the Marburg virus nucleoprotein gene: comparison to Ebola virus and other non-segmented negative-strand RNA viruses. J Gen Virol 73 ( Pt 2):347-57 (1992) PMID:1538192
